1,2-di-(5Z,8Z,11Z,14Z)-eicosatetraenoyl-sn-glycerol (cpd40810) in ModelSEED biochemistry

formula C43H68O5, charge 0; SMILES CCCCC/C=C\C/C=C\C/C=C\C/C=C\CCCC(=O)OC[C@H](CO)OC(=O)CCC/C=C\C/C=C\C/C=C\C/C=C\CCCCC; InChIKey FVXRWZPVZULNCQ-ZPRYGCIXSA-N

Synonyms: (2S)-3-hydroxypropane-1,2-diyl (5Z,8Z,11Z,14Z,5'Z,8'Z,11'Z,14'Z)bis-icosa-5,8,11,14-tetraenoate; 1,2-di(5Z,8Z,11Z,14Z)-icosatetraenoyl-sn-glycerol; 1,2-di-(5Z,8Z,11Z,14Z-eicosatetraenoyl)-sn-glycerol; DAG 20:4(omega-6)/20:4(omega-6)/0:0; DAG(20:4/20:4); DAG(20:4n6/20:4n6); DAG(20:4w6/20:4omega6); DAG(40:8)

ChEBI 77125

Formed in:
- H2O + 1,2-di-(5Z,8Z,11Z,14Z)-eicosatetraenoyl-sn-glycero-3-phosphate => Phosphate + 1,2-di-(5Z,8Z,11Z,14Z)-eicosatetraenoyl-sn-glycerol (rxn51687)
Consumed in:
- ATP + 1,2-di-(5Z,8Z,11Z,14Z)-eicosatetraenoyl-sn-glycerol <=> ADP + H+ + 1,2-di-(5Z,8Z,11Z,14Z)-eicosatetraenoyl-sn-glycero-3-phosphate (rxn51154)